Mchr1
Organism: Mus musculus
Protein name: Melanin-concentrating hormone receptor 1

Ligands in cell-cell communication lists:
1. Pmch (Pro-MCH): listed by Baccin 2020, Cain 2020, CellChatDB v2, CellTalkDB, ConnectomeDB2025, LIANA mouse consensus, NicheNet v1, OmniPath ligrecextra, Skelly 2018, Yuzwa 2016; PMCH signalling; secreted signaling; KEGG: mmu04080; inferred from the human pair; stimulation; secreted ligand; curators' verdict: not expressed; PMID 20582487, 10421367, 10421368, 11375253, 11478907, 11839762
2. Agt (Angiotensinogen): listed by NicheNet v1; predicted
3. Anxa1 (Annexin A1): listed by NicheNet v1; predicted
4. Apln (Apelin): listed by NicheNet v1; predicted
5. App (Amyloid-beta precursor protein): listed by NicheNet v1; predicted
6. Avp (Vasopressin-neurophysin 2-copeptin): listed by NicheNet v1; predicted
7. C3 (Complement C3): listed by NicheNet v1; predicted
8. Cck (Cholecystokinin): listed by NicheNet v1; predicted
9. Ccl19 (C-C motif chemokine 19): listed by NicheNet v1; predicted
10. Ccl20 (C-C motif chemokine 20): listed by NicheNet v1; predicted
11. Ccl21a (C-C motif chemokine 21a): listed by NicheNet v1; predicted
12. Ccl25 (C-C motif chemokine 25): listed by NicheNet v1; predicted
13. Ccl28 (C-C motif chemokine 28): listed by NicheNet v1; predicted
14. Ccl5 (C-C motif chemokine 5): listed by NicheNet v1; predicted
15. Cort (Cortistatin): listed by NicheNet v1; predicted
16. Cxcl1 (Growth-regulated alpha protein): listed by NicheNet v1; predicted
17. Cxcl10 (C-X-C motif chemokine 10): listed by NicheNet v1; predicted
18. Cxcl11 (C-X-C motif chemokine 11): listed by NicheNet v1; predicted
19. Cxcl12 (Stromal cell-derived factor 1): listed by NicheNet v1; predicted
20. Cxcl13 (C-X-C motif chemokine 13): listed by NicheNet v1; predicted
21. Cxcl16 (C-X-C motif chemokine 16): listed by NicheNet v1; predicted
22. Cxcl2 (C-X-C motif chemokine 2): listed by NicheNet v1; predicted
23. Cxcl5 (C-X-C motif chemokine 5): listed by NicheNet v1; predicted
24. Cxcl9 (C-X-C motif chemokine 9): listed by NicheNet v1; predicted
25. Edn1 (Endothelin-1): listed by NicheNet v1; predicted
26. Edn2 (Endothelin-2): listed by NicheNet v1; predicted
27. Edn3 (Endothelin-3): listed by NicheNet v1; predicted
28. F2 (Prothrombin): listed by NicheNet v1; predicted
29. Fat1: listed by NicheNet v1; predicted
30. Gal (Galanin peptides): listed by NicheNet v1; predicted
31. Gast (Gastrin): listed by NicheNet v1; predicted
32. Gcg (Pro-glucagon): listed by NicheNet v1; predicted
33. Ghrl (Appetite-regulating hormone): listed by NicheNet v1; predicted
34. Gm13306: listed by NicheNet v1; predicted
35. Gnrh1 (Progonadoliberin-1): listed by NicheNet v1; predicted
36. Grp (Gastrin-releasing peptide): listed by NicheNet v1; predicted
37. Hc: listed by NicheNet v1; predicted
38. Hcrt (Hypocretin neuropeptide precursor): listed by NicheNet v1; predicted
39. Hebp1 (Heme-binding protein 1): listed by NicheNet v1; predicted
40. Insl5 (Insulin-like peptide INSL5): listed by NicheNet v1; predicted
41. Kiss1 (Metastasis-suppressor KiSS-1): listed by NicheNet v1; predicted
42. Kng1 (Kininogen-1): listed by NicheNet v1; predicted
43. Nmb (Neuromedin-B): listed by NicheNet v1; predicted
44. Nms (Neuromedin-S): listed by NicheNet v1; predicted
45. Nmu (Neuromedin-U): listed by NicheNet v1; predicted
46. Npb (Neuropeptide B): listed by NicheNet v1; predicted
47. Npff (Pro-FMRFamide-related neuropeptide FF): listed by NicheNet v1; predicted
48. Nps (Neuropeptide S): listed by NicheNet v1; predicted
49. Npw: listed by NicheNet v1; predicted
50. Npy (Pro-neuropeptide Y): listed by NicheNet v1; predicted
51. Nts (Neurotensin/neuromedin N): listed by NicheNet v1; predicted
52. Oxt (Oxytocin-neurophysin 1): listed by NicheNet v1; predicted
53. Pdyn (Proenkephalin-B): listed by NicheNet v1; predicted
54. Penk (Proenkephalin-A): listed by NicheNet v1; predicted
55. Pf4 (Platelet factor 4): listed by NicheNet v1; predicted
56. Pnoc (Prepronociceptin): listed by NicheNet v1; predicted
57. Pomc (Pro-opiomelanocortin): listed by NicheNet v1; predicted
58. Ppbp: listed by NicheNet v1; predicted
59. Ppy (Pancreatic polypeptide prohormone): listed by NicheNet v1; predicted
60. Prok1 (Prokineticin-1): listed by NicheNet v1; predicted
61. Prok2 (Prokineticin-2): listed by NicheNet v1; predicted
62. Pyy (Peptide YY): listed by NicheNet v1; predicted
63. Qrfp (Orexigenic neuropeptide QRFP): listed by NicheNet v1; predicted
64. Rln3 (Relaxin-3): listed by NicheNet v1; predicted
65. Saa1 (Serum amyloid A-1 protein): listed by NicheNet v1; predicted
66. Sst (Somatostatin): listed by NicheNet v1; predicted
67. Tac1 (Protachykinin-1): listed by NicheNet v1; predicted
68. Tac2: listed by NicheNet v1; predicted
69. Trh (Pro-thyrotropin-releasing hormone): listed by NicheNet v1; predicted
70. Uts2 (Urotensin-2): listed by NicheNet v1; predicted
71. Uts2b (Urotensin-2B): listed by NicheNet v1; predicted
72. Xcl1 (Lymphotactin): listed by NicheNet v1; predicted